Organism: Bacteria and Archaea
Source: COG database 2024

Orthologous groups:
- Tmk: Thymidylate kinase (COG0125; category nucleotide transport and metabolism; PDB 3LV8)
- ThyA: Thymidylate synthase (COG0207; category nucleotide transport and metabolism; PDB 1AN5)
- Dcd: dCTP deaminase (COG0717; category nucleotide transport and metabolism; PDB 1XS1)
- Dut: dUTP pyrophosphatase (dUTPase) (COG0756; category nucleotide transport and metabolism, defense mechanisms; PDB 1DUC)
- NrdD: Anaerobic ribonucleoside-triphosphate reductase (COG1328; category nucleotide transport and metabolism; PDB 4COI)
- ThyX: Thymidylate synthase ThyX, FAD-dependent family (COG1351; category nucleotide transport and metabolism; PDB 1KQ4)
- Dut2: Dimeric dUTPase, all-alpha-NTP-PPase (MazG) superfamily (COG4508; category nucleotide transport and metabolism)

Pathway or functional system: Thymidylate biosynthesis
